Regulation of gene expression in endocrine-committed (NEUROG3+) progenitor cells

Organism: Homo sapiens
Source: Reactome R-HSA-210746; GO: endocrine pancreas development (GO:0031018)

Studies in mouse model systems indicate that the transcription factor neurogenin 3 plays a central role in the induction of endocrine differentiation in the developing pancreas (Servitja and Ferrer 2004; Chakrabarti and Mirmira 2003). In both mice and humans critical events in this induction process include the neurogenin 3 (NEUROG3)-dependent transcription of PAX4, NEUROD1, NKX2-2, and INSM1.
References, PMID: 15298336, 12591178

Parent pathway: Regulation of beta-cell development

Steps (the source gives no order):

Reaction 1: NEUROG3-dependent synthesis of PAX4 protein
Inputs: PAX4 gene
Outputs: PAX4
Takes place in: nucleoplasm
Activated by: NEUROG3
The PAX4 gene is transcribed, its mRNA is translated, and the protein product is transported to the nucleus. PAX4 transcription requires the activity of the NEUROG3 transcription factor (Heremans et al. 2002; Mellitzer et al. 2006).
References, PMID: 12403815, 16511571
Follows, from another pathway: HNF6-dependent synthesis of NEUROG3 protein during morphogenesis (in Regulation of gene expression in late stage (branching morphogenesis) pancreatic bud precursor cells)

Reaction 2: NEUROG3-dependent synthesis of NEUROD1
Inputs: NEUROD1 gene
Outputs: NEUROD1
Takes place in: nucleoplasm
Activated by: NEUROG3
The NEUROD1 gene is transcribed, its mRNA is translated, and the protein product is transported to the nucleus. NEUROD1 transcription requires the activity of the NEUROG3 transcription factor (Heremans et al. 2002; Mellitzer et al. 2006).
References, PMID: 12403815, 16511571
Follows, from another pathway: HNF6-dependent synthesis of NEUROG3 protein during morphogenesis (in Regulation of gene expression in late stage (branching morphogenesis) pancreatic bud precursor cells)

Reaction 3: NEUROG3-dependent synthesis of NKX2-2
Inputs: NKX2-2 gene
Outputs: NKX2-2
Takes place in: nucleoplasm
Activated by: NEUROG3
The NKX2-2 gene is transcribed, its mRNA is translated, and the protein product is transported to the nucleus. NKX2-2 transcription requires the activity of the NEUROG3 transcription factor (Heremans et al. 2002; Mellitzer et al. 2006).
References, PMID: 12403815, 16511571
Follows, from another pathway: HNF6-dependent synthesis of NEUROG3 protein during morphogenesis (in Regulation of gene expression in late stage (branching morphogenesis) pancreatic bud precursor cells)

Reaction 4: NEUROG3-dependent synthesis of INSM1
Inputs: INSM1 gene
Outputs: INSM1
Takes place in: nucleoplasm
Activated by: NEUROG3
The INSM1 gene is transcribed, its mRNA is translated, and the protein product is transported to the nucleus. INSM1 transcription requires the activity of the NEUROG3 transcription factor (Mellitzer et al. 2006).
References, PMID: 16511571
Follows, from another pathway: HNF6-dependent synthesis of NEUROG3 protein during morphogenesis (in Regulation of gene expression in late stage (branching morphogenesis) pancreatic bud precursor cells)

Genes (5): INSM1, NEUROD1, NEUROG3, NKX2-2, PAX4